celastrol
Gallus gallus, Comparative Toxicogenomics Database, MeSH C050414

Interactions in context:
- [Poly I-C co-treated with celastrol] results in decreased expression of IFNW1 mRNA (PMID 23405061)
- [FSL-1 lipoprotein, synthetic co-treated with celastrol] results in increased expression of TLR1 mRNA (PMID 23405061)
- celastrol inhibits the reaction [FSL-1 lipoprotein, synthetic results in increased expression of TLR2 mRNA] (PMID 23405061)
- celastrol inhibits the reaction [CPG-oligonucleotide results in increased expression of TLR21 mRNA] (PMID 23405061)
- [celastrol co-treated with Pam(3)CSK(4) peptide] results in increased expression of TLR6 mRNA (PMID 23405061)
- [FSL-1 lipoprotein, synthetic co-treated with celastrol] results in increased expression of TLR6 mRNA (PMID 23405061)
- celastrol inhibits the reaction [resiquimod results in increased expression of TLR7 mRNA] (PMID 23405061)
